MNXR169212: reaction in the MetaNetX namespace

Reaction: (6R)-5,10-methylene-5,6,7,8-tetrahydrofolate + dUMP + H2O = (6S)-5,6,7,8-tetrahydrofolate + 5-hydroxymethyl-dUMP
Mass and charge balanced.
Compounds:
- (6R)-5,10-methylene-5,6,7,8-tetrahydrofolate (MNXM1102150; chebi:15636), C20H21N7O6, charge -2, SMILES NC1=NC2=C(C(=O)N1)N1CN(C3=CC=C(C(=O)N[C@@H](CCC(=O)[O-])C(=O)[O-])C=C3)C[C@H]1CN2
- dUMP (MNXM234; chebi:246422), C9H11N2O8P, charge -2, SMILES O=C1C=CN([C@H]2C[C@H](O)[C@@H](COP(=O)([O-])[O-])O2)C(=O)N1
- H2O (WATER; mnx:WATER), H2O, charge 0, SMILES [H]O[H]
- (6S)-5,6,7,8-tetrahydrofolate (MNXM1103936; chebi:57453), C19H21N7O6, charge -2, SMILES NC1=NC2=C(N[C@@H](CNC3=CC=C(C(=O)N[C@@H](CCC(=O)[O-])C(=O)[O-])C=C3)CN2)C(=O)N1
- 5-hydroxymethyl-dUMP (MNXM163213; chebi:90409), C10H13N2O9P, charge -2, SMILES O=C1NC(=O)N([C@H]2C[C@H](O)[C@@H](COP(=O)([O-])[O-])O2)C=C1CO

The same reaction in each source database:
- Rhea 48424: dUMP + (6R)-5,10-methylene-5,6,7,8-tetrahydrofolate + H2O = 5-hydroxymethyl-dUMP + (6S)-5,6,7,8-tetrahydrofolate
